Relations of Homo sapiens STK25 in Comparative Toxicogenomics Database, through Pathway Commons
Pathway Commons computed the links between genes from records about chemicals. Many just mean that two genes share a chemical or a treatment in the cited papers.

STK25 has its expression controlled by PPARA [PMID 19710929].
STK25 is affected by 2-methylcholine [PMID 21179406]; 2-naphthylamine [PMID 18247414]; FR900359 [PMID 37730182]; Nicotine [PMID 18247414]; acrylamide [PMID 32763439]; all-trans-retinoic acid [PMID 33167477]; antimycin A [PMID 33512557]; azoxystrobin [PMID 33512557]; benzo[a]pyrene [PMID 18247414, 22228805]; bisphenol A [PMID 31601247, 33670352]; cadmium sulfide [PMID 27866839]; cannabidiol [PMID 27714895]; cerium trichloride [PMID 28954213]; cobalt dichloride [PMID 19320972]; copper(II) sulfate [PMID 19549813]; deguelin [PMID 33512557]; fenpyroximate [PMID 33512557]; fulvestrant [PMID 31601247]; methylarsonous acid [PMID 24625837]; methylmercury chloride [PMID 29581082]; picoxystrobin [PMID 33512557]; pirinixic acid [PMID 19710929]; rotenone [PMID 33512557]; sodium arsenite [PMID 12377979, 12426128]; sunitinib [PMID 31533062].